Caption: BCR-mediated PI3K-driven molecular pathway plot was generated, in which arrows indicate phosphorylation and dotted arrows indicate interaction through the PH domain. Protein name color blocks with dotted edges indicated mechanism un-confirmed in this study. The red crosses mark inhibitory effect of idelalisib on these kinases.
Paper: Idelalisib impacts cell growth through inhibiting translation regulatory mechanisms in mantle cell lymphoma. Qingshan Yang, et al. Clin Cancer Res. ;23(1):181-192. PMC5433851, F7
Pathway figure: Idelalisib impacts cell growth through inhibiting translation regulatory mechanisms in mantle cell lymphoma
